Reaction: Malonyl-CoA + Propanoyl-CoA + 2-Methylmalonyl-CoA <-> Coenzyme A + CO2 + Narbonolide (SABIO-RK)